MDGA2: pathway-derived functional interactions
Reactome functional interaction network. Organism: Homo sapiens.

- MDGA2 is acted on by [catalysis] GPLD1.